MNXR170308: reaction in the MetaNetX namespace

Reaction: D-xylulose 5-phosphate (MNXM186) + phosphate (MNXM9) = D-xylulose 1,5-bisphosphate (MNXM745470) + H2O (WATER)
Mass and charge balanced.

The same reaction in each source database:
- Rhea 54548: D-xylulose 1,5-bisphosphate + H2O = D-xylulose 5-phosphate + phosphate
